Indocyanine green Drug Metabolism (SMP0130714)

Organism: Homo sapiens
Category: Metabolite Pathway / Metabolic

Summary:
Indocyanine green is a drug that is not metabolized by the human body as determined by current research and biotransformer analysis. Indocyanine green passes through the liver and is then excreted from the body mainly through the kidney.

Proteins:
Solute carrier organic anion transporter family member 1B1 (SLCO1B1, Q9Y6L6)

Compounds and other labels in the diagram:
Liver

References:
PMID 29126136, PMID 10358072, PMID 10601278, PMID 10644574